EC 2.5.1.7: UDP-N-acetylglucosamine 1-carboxyvinyltransferase (BRENDA) (part 3 of 5)
Reaction: phosphoenolpyruvate + UDP-N-acetyl-alpha-D-glucosamine = phosphate + UDP-N-acetyl-3-O-(1-carboxyvinyl)-alpha-D-glucosamine

Ki:
- 0.000007324 mM for ZINC12217441 (pH and temperature not specified in the publication); Mycobacterium tuberculosis [Alhaji Isa 2018]
- 0.00001366 mM for ZINC11996545 (pH and temperature not specified in the publication); Mycobacterium tuberculosis [Alhaji Isa 2018]
- 0.00001535 mM for ZINC20256175 (pH and temperature not specified in the publication); Mycobacterium tuberculosis [Alhaji Isa 2018]
- 0.00001744 mM for ZINC12283251 (pH and temperature not specified in the publication); Mycobacterium tuberculosis [Alhaji Isa 2018]
- 0.00002778 mM for ZINC19334116 (pH and temperature not specified in the publication); Mycobacterium tuberculosis [Alhaji Isa 2018]
- 0.00005533 mM for ZINC14538153 (pH and temperature not specified in the publication); Mycobacterium tuberculosis [Alhaji Isa 2018]
- 0.0000769 mM for ZINC19731417 (pH and temperature not specified in the publication); Mycobacterium tuberculosis [Alhaji Isa 2018]
- 0.0000859 mM for ZINC11870141 (pH and temperature not specified in the publication); Mycobacterium tuberculosis [Alhaji Isa 2018]
- 0.00010559 mM for ZINC14531471 (pH and temperature not specified in the publication); Mycobacterium tuberculosis [Alhaji Isa 2018]
- 0.00013367 mM for ZINC11784805 (pH and temperature not specified in the publication); Mycobacterium tuberculosis [Alhaji Isa 2018]
- 0.00014949 mM for ZINC15072755 (pH and temperature not specified in the publication); Mycobacterium tuberculosis [Alhaji Isa 2018]
- 0.00016201 mM for ZINC20038502 (pH and temperature not specified in the publication); Mycobacterium tuberculosis [Alhaji Isa 2018]
- 0.00022235 mM for ZINC11911651 (pH and temperature not specified in the publication); Mycobacterium tuberculosis [Alhaji Isa 2018]
- 0.00032638 mM for ZINC14733773 (pH and temperature not specified in the publication); Mycobacterium tuberculosis [Alhaji Isa 2018]
- 0.00037659 mM for ZINC14742779 (pH and temperature not specified in the publication); Mycobacterium tuberculosis [Alhaji Isa 2018]
- 0.00044742 mM for ZINC14541533 (pH and temperature not specified in the publication); Mycobacterium tuberculosis [Alhaji Isa 2018]
- 0.00044905 mM for ZINC12247644 (pH and temperature not specified in the publication); Mycobacterium tuberculosis [Alhaji Isa 2018]
- 0.00059618 mM for ZINC12029128 (pH and temperature not specified in the publication); Mycobacterium tuberculosis [Alhaji Isa 2018]
- 0.00100003 mM for ZINC633838 (pH and temperature not specified in the publication); Mycobacterium tuberculosis [Alhaji Isa 2018]
- 0.0086 mM for fosfomycin (wild-type enzyme); Escherichia coli [Kim 1996]
- 0.00953 mM for quercetin-3-O-D-glucuronide (pH 7.5, 37°C); Fusobacterium nucleatum subsp. nucleatum [Kumar 2017]
- 0.016 mM for T6362 (20°C, pH 8.0); Enterobacter cloacae [Eschenburg 2005a]
- 0.038 mM for PGE-553828; Escherichia coli [Dai 2002]
- 0.04 mM for (Z)-3-fluorophosphoenolpyruvate (at pH 8.0); Escherichia coli [Kim 1996]
- 0.04 mM for (Z)-3-fluorophosphoenolpyruvate (wild-type enzyme); Escherichia coli [Kim 1996]
- 0.05109 mM for orientin (pH 7.5, 37°C); Fusobacterium nucleatum subsp. nucleatum [Kumar 2017]
- 0.08 mM for (Z)-3-fluorophosphoenolpyruvate (at pH 8.0); Escherichia coli [Kim 1996]
- 0.08 mM for (Z)-3-fluorophosphoenolpyruvate (mutant C115D); Escherichia coli [Kim 1996]
- 0.1 mM for (Z)-3-fluorophosphoenolpyruvate (at pH 6.0); Escherichia coli [Kim 1996]
- 0.1 mM for (Z)-3-fluorophosphoenolpyruvate (mutant C115D); Escherichia coli [Kim 1996]
- 0.8 mM for uridine diphospho-N-acetylmuramyl-L-Ala-D-gamma-Glu-meso-alpha,epsilon-diaminopimelic-acid-D-Ala-D-Ala; Enterobacter cloacae [Zemell 1975a]
- 1 mM for fosfomycin (at pH 8.0); Escherichia coli [Kim 1996]
- 1 mM for fosfomycin (mutant C115D); Escherichia coli [Kim 1996]
- 1.7 mM for phosphoenol-2-ketovalerate; Enterobacter cloacae [Anwar 1980]
- 2 mM for fosfomycin (at pH 6.0); Escherichia coli [Kim 1996]
- 2 mM for fosfomycin (mutant C115D); Escherichia coli [Kim 1996]
- 4.9-6.6 mM for UDP-N-acetylmuramyl-L-Ala-D-Glu-meso-alpha,epsilon-diaminopimelic acid; Enterobacter cloacae [Zemell 1975a]

IC50:
- in wild-type background, IC50 of fosfomycin is 2,048 microg/ml. In a strain with antisense-based expression attenuation of the MurA1 gene encoding UDP-N-acetylglucosamine enolpyruvyl transferase, IC50 value is 126 microg/ml. Prsence of xylose further decreases the IC50 value to 18 microg/ml; Bacillus anthracis [Kedar 2008]
- 0.000053 mM for 6-chloro-7-(4-methoxyphenoxy)quinoline-5,8-dione (pH and temperature not specified in the publication); Haemophilus influenzae [Han 2013]
- 0.000064 mM for 7-chloro-6-(4-hydroxyphenoxy)quinoline-5,8-dione (pH and temperature not specified in the publication); Haemophilus influenzae [Han 2013]
- 0.0001 mM for ebselen (50 mM Tris-HCl, pH 7.8, compound displays an anti-MurA activity that is above 90% at a concentration below 0.002 mM); Haemophilus influenzae [Jin 2009]
- 0.0002 mM for RWJ-3981 (pH and temperature not specified in the publication); Escherichia coli [Hrast 2014]
- 0.00025 mM for 2-oxo-1,3-benzoxathiol-6-yl sulfamate (in 50 mM Tris-HCl, pH 7.9, at 37°C); Escherichia coli [Miller 2010]
- 0.00028 mM for 4,7-dichloro-5-hydroxy-1,3-benzoxathiol-2-one (in 50 mM Tris-HCl, pH 7.9, at 37°C); Escherichia coli [Miller 2010]
- 0.00028 mM for 4,7-dichloro-5-hydroxy-1,3-benzoxathiol-2-one (pH and temperature not specified in the publication); Escherichia coli [Hrast 2014]
- 0.0004 mM for thimerosal (50 mM Tris-HCl, pH 7.8, compound displays an anti-MurA activity that is above 90% at a concentration below 0.002 mM); Haemophilus influenzae [Jin 2009]
- 0.00046 mM for 2-oxo-1,3-benzoxathiol-5-yl methylcarbamate (in 50 mM Tris-HCl, pH 7.9, at 37°C); Staphylococcus aureus, Escherichia coli [Miller 2010]
- 0.00046 mM for fosfomycin; Escherichia coli [Dunsmore 2008]
- 0.00053 mM for 5-hydroxybenzo[d][1,3]oxathiol-2-one (in 50 mM Tris-HCl, pH 7.9, at 37°C); Escherichia coli [Miller 2010]
- 0.00053 mM for fosfomycin (enzyme is pre-incubated with the inhibitor in the presence of 1 mM UDP-N-acetyl-D-glucosamine, reaction is started by addition of phosphoenolpyruvate); Pseudomonas aeruginosa [Dube 2010]
- 0.00058 mM for 2-oxo-1,3-benzoxathiol-5-yl pyridine-4-carboxylate (in 50 mM Tris-HCl, pH 7.9, at 37°C); Staphylococcus aureus, Escherichia coli [Miller 2010]
- 0.0006 mM for fosfomycin (in 50 mM Tris-HCl, pH 7.9, at 37°C); Escherichia coli [Miller 2010]
- 0.0007 mM for thiram (50 mM Tris-HCl, pH 7.8, compound displays an anti-MurA activity that is above 90% at a concentration below 0.002 mM); Haemophilus influenzae [Jin 2009]
- 0.00071 mM for 2-chloro-3-(4-methoxyphenoxy)naphthalene-1,4-dione (pH and temperature not specified in the publication); Haemophilus influenzae [Han 2013]
- 0.00076 mM for 2-oxo-1,3-benzoxathiol-6-yl methanesulfonate (in 50 mM Tris-HCl, pH 7.9, at 37°C); Escherichia coli [Miller 2010]
- 0.00077 mM for fosfomycin (enzyme is pre-incubated with the inhibitor in the presence of 1 mM UDP-N-acetyl-D-glucosamine, reaction is started by addition of phosphoenolpyruvate); Escherichia coli [Dube 2010]
- 0.00095 mM for 5,7-dibromo-6-hydroxy-1,3-benzoxathiol-2-one (in 50 mM Tris-HCl, pH 7.9, at 37°C); Escherichia coli [Miller 2010]
- 0.00109 mM for 4,7-dichloro-5-hydroxy-1,3-benzoxathiol-2-one (in 50 mM Tris-HCl, pH 7.9, at 37°C); Staphylococcus aureus [Miller 2010]
- 0.00113 mM for 2-oxo-1,3-benzoxathiol-6-yl methanesulfonate (in 50 mM Tris-HCl, pH 7.9, at 37°C); Staphylococcus aureus [Miller 2010]
- 0.00125 mM for fosfomycin (in 50 mM Tris-HCl, pH 7.9, at 37°C); Staphylococcus aureus [Miller 2010]
- 0.00136 mM for fosfomycin; Staphylococcus aureus [Dunsmore 2008]
- 0.00136 mM for fosfomycin (50 mM HEPES, 250 mM methylthioguanosine, 0.1 U/ml purine-nucleoside phosphorylase, 100 mM dithiothreitol, pH 7.6); Staphylococcus aureus [Blake 2009]
- 0.00137 mM for fosfomycin (50 mM HEPES, 250 mM methylthioguanosine, 0.1 U/ml purine-nucleoside phosphorylase, 100 mM dithiothreitol, pH 7.6); Staphylococcus aureus [Blake 2009]
- 0.00155 mM for 5-hydroxynaphtho[2,1-d][1,3]oxathiol-2-one (in 50 mM Tris-HCl, pH 7.9, at 37°C); Escherichia coli [Miller 2010]
- 0.00196 mM for 2-oxo-1,3-benzoxathiol-6-yl benzenesulfonate (in 50 mM Tris-HCl, pH 7.9, at 37°C); Escherichia coli [Miller 2010]
- 0.002 mM for (+/-)-tulipaline B (pH and temperature not specified in the publication); Escherichia coli [Hrast 2014]
- 0.00239 mM for 2-oxo-1,3-benzoxathiol-6-yl sulfamate (in 50 mM Tris-HCl, pH 7.9, at 37°C); Staphylococcus aureus [Miller 2010]
- 0.00243 mM for 2-oxo-1,3-benzoxathiol-6-yl sulfamate (in 50 mM Tris-HCl, pH 7.9, at 37°C); Escherichia coli [Miller 2010]
- 0.0028 mM for 2-bromo-5-[(Z)-2-bromo-2-nitroethenyl]furan (pH and temperature not specified in the publication); Escherichia coli [Hrast 2014]
- 0.00286 mM for 2-oxo-1,3-benzoxathiol-5-yl (3-chlorophenyl)carbamate (in 50 mM Tris-HCl, pH 7.9, at 37°C); Staphylococcus aureus, Escherichia coli [Miller 2010]
- 0.0031 mM for 5-hydroxynaphtho[1,2-d][1,3]oxathiol-2-one (in 50 mM Tris-HCl, pH 7.9, at 37°C); Escherichia coli [Miller 2010]
- 0.00313 mM for 2-[4-(2-hydroxyethyl)piperazin-1-yl]-6,7-dimethoxy-3,4-dihydronaphthalen-1(2H)-one; Escherichia coli [Dunsmore 2008]
- 0.00349 mM for 5,7-dibromo-6-hydroxy-1,3-benzoxathiol-2-one (in 50 mM Tris-HCl, pH 7.9, at 37°C); Staphylococcus aureus [Miller 2010]
- 0.0045 mM for fosfomycin (enzyme shows 5-7fold shift in IC50 for the inhibitor upon pre-incubation with the substrate UDP-N-acetyl-D-glucosamine); Pseudomonas aeruginosa [Dube 2010]
- 0.0051 mM for fosfomycin (enzyme shows 5-7fold shift in IC50 for the inhibitor upon pre-incubation with the substrate UDP-N-acetyl-D-glucosamine); Escherichia coli [Dube 2010]
- 0.00515 mM for 2-oxo-1,3-benzoxathiol-6-yl 4-nitrobenzenesulfonate (in 50 mM Tris-HCl, pH 7.9, at 37°C); Escherichia coli [Miller 2010]
- 0.006 mM for Cpd1 (pH and temperature not specified in the publication); Escherichia coli [Hrast 2014]
- 0.00645 mM for 5-methoxybenzo[d][1,3]oxathiol-2-one (in 50 mM Tris-HCl, pH 7.9, at 37°C); Escherichia coli [Miller 2010]
- 0.00668 mM for 2-oxo-1,3-benzoxathiol-6-yl benzenesulfonate (in 50 mM Tris-HCl, pH 7.9, at 37°C); Staphylococcus aureus [Miller 2010]
- 0.00727 mM for 5-hydroxy-7-(3-methylphenyl)-1,3-benzoxathiol-2-one (in 50 mM Tris-HCl, pH 7.9, at 37°C); Escherichia coli [Miller 2010]
- 0.00801 mM for 5-(prop-2-en-1-yloxy)-1,3-benzoxathiol-2-one (in 50 mM Tris-HCl, pH 7.9, at 37°C); Staphylococcus aureus, Escherichia coli [Miller 2010]
- 0.00853 mM for 2-(4-methylpiperazin-1-yl)-3,4-dihydronaphthalen-1(2H)-one; Escherichia coli [Dunsmore 2008]
- 0.00853 mM for 2-(4-methylpiperazin-1-yl)-3,4-dihydronaphthalen-1(2H)-one (pH and temperature not specified in the publication); Escherichia coli [Hrast 2014]
- 0.0087 mM for methyl 1,4-dihydroxynaphthalene-2-carboxylate (pH and temperature not specified in the publication); Haemophilus influenzae [Han 2013]
- 0.0088 mM for fosfomycin (pH and temperature not specified in the publication); Escherichia coli [Hrast 2014]
- 0.00951 mM for 5-hydroxy-7-(4-methoxyphenyl)-1,3-benzoxathiol-2-one (in 50 mM Tris-HCl, pH 7.9, at 37°C); Escherichia coli [Miller 2010]
- 0.0103 mM for cnicin (pH and temperature not specified in the publication); Escherichia coli [Hrast 2014]
- 0.01079 mM for 2-oxo-1,3-benzoxathiol-6-yl 4-nitrobenzenesulfonate (in 50 mM Tris-HCl, pH 7.9, at 37°C); Staphylococcus aureus [Miller 2010]
- 0.01204 mM for 2-(4-methylpiperazin-1-yl)-3,4-dihydronaphthalen-1(2H)-one; Staphylococcus aureus [Dunsmore 2008]
- 0.01252 mM for 2-[4-(2-hydroxyethyl)piperazin-1-yl]-3,4-dihydronaphthalen-1(2H)-one; Staphylococcus aureus [Dunsmore 2008]
- 0.01428 mM for 5-methoxy-1,3-benzoxathiole (in 50 mM Tris-HCl, pH 7.9, at 37°C); Escherichia coli [Miller 2010]
- 0.01735 mM for 2-[4-(2-hydroxyethyl)piperazin-1-yl]-6,7-dimethoxy-3,4-dihydronaphthalen-1(2H)-one; Staphylococcus aureus [Dunsmore 2008]
- 0.01794 mM for 2-oxo-1,3-benzoxathiol-6-yl sulfamate (in 50 mM Tris-HCl, pH 7.9, at 37°C); Staphylococcus aureus [Miller 2010]
- 0.01854 mM for 7-(4-fluorophenyl)-5-hydroxy-1,3-benzoxathiol-2-one (in 50 mM Tris-HCl, pH 7.9, at 37°C); Escherichia coli [Miller 2010]
- 0.02249 mM for 2-[4-(2-hydroxyethyl)piperazin-1-yl]-3,4-dihydronaphthalen-1(2H)-one; Escherichia coli [Dunsmore 2008]
- 0.02256 mM for 6,7-dimethoxy-2-[4-(2-phenylethyl)piperazin-1-yl]-3,4-dihydronaphthalen-1(2H)-one; Escherichia coli [Dunsmore 2008]
- 0.02431 mM for 5-hydroxynaphtho[1,2-d][1,3]oxathiol-2-one (in 50 mM Tris-HCl, pH 7.9, at 37°C); Staphylococcus aureus [Miller 2010]
- 0.02479 mM for 5-methoxybenzo[d][1,3]oxathiol-2-one (in 50 mM Tris-HCl, pH 7.9, at 37°C); Staphylococcus aureus [Miller 2010]
- 0.02609 mM for 5-hydroxynaphtho[2,1-d][1,3]oxathiol-2-one (in 50 mM Tris-HCl, pH 7.9, at 37°C); Staphylococcus aureus [Miller 2010]
- 0.02707 mM for 5-hydroxybenzo[d][1,3]oxathiol-2-one (in 50 mM Tris-HCl, pH 7.9, at 37°C); Staphylococcus aureus [Miller 2010]
- 0.029 mM for 6,7-dimethoxy-2-[4-(2-phenylethyl)piperazin-1-yl]-3,4-dihydronaphthalen-1(2H)-one; Staphylococcus aureus [Dunsmore 2008]
- 0.04 mM for fosfomycin (50 mM Tris-HCl, pH 7.8, compound displays an anti-MurA activity that is above 90% at a concentration below 0.002 mM); Haemophilus influenzae [Jin 2009]
- 0.2 mM for HESFWYLPHQSY (pH and temperature not specified in the publication); Pseudomonas aeruginosa [Lima 2017]
- 11.7 mM for fosfomycin (pH 7.5, 37°C); Acinetobacter baumannii [Sonkar 2017]

KM:
- Km values of mutant enzymes for the substrates; Enterobacter cloacae [Krekel 2000]
- kinetics; Escherichia coli [Dai 2002]
- 0.0004 mM for phosphoenolpyruvate (wild-type enzyme); Escherichia coli [Kim 1996]
- 0.00045 mM for phosphoenolpyruvate (0.125 mM Tris-HCl, pH 7.5); Pseudomonas aeruginosa [Dube 2010]
- 0.00045 mM for phosphoenolpyruvate (pH and temperature not specified in the publication); Pseudomonas aeruginosa [Gautam 2011]
- 0.00084 mM for phosphoenolpyruvate (0.125 mM Tris-HCl, pH 7.5); Escherichia coli [Dube 2010]
- 0.004 mM for phosphoenolpyruvate (pH and temperature not specified in the publication); Escherichia coli [Gautam 2011]
- 0.0041 mM for phosphoenolpyruvate; Escherichia coli [Dai 2002]
- 0.0057 mM for UDP-GlcNAc; Escherichia coli [Dai 2002]
- 0.008 mM for phosphoenolpyruvate (wild-type enzyme); Enterobacter cloacae [Krekel 2000]
- 0.0083 mM for phosphoenolpyruvate (pH and temperature not specified in the publication); Enterobacter cloacae [Gautam 2011]
- 0.011 mM for phosphoenolpyruvate (isoform MurA2); Streptococcus pneumoniae [Du 2000]
- 0.01148 mM for phosphoenolpyruvate (50 mM HEPES, 250 mM methylthioguanosine, 0.1 U/ml purine-nucleoside phosphorylase, 100 mM dithiothreitol, pH 7.6); Staphylococcus aureus [Blake 2009]
- 0.01148 mM for phosphoenolpyruvate (pH and temperature not specified in the publication); Staphylococcus aureus [Gautam 2011]
- 0.01157 mM for phosphoenolpyruvate (50 mM HEPES, 250 mM methylthioguanosine, 0.1 U/ml purine-nucleoside phosphorylase, 100 mM dithiothreitol, pH 7.6); Staphylococcus aureus [Blake 2009]
- 0.015 mM for UDP-GlcNAc (wild-type enzyme); Escherichia coli [Kim 1996]
- 0.015 mM for UDP-N-acetyl-D-glucosamine (pH and temperature not specified in the publication); Escherichia coli [Gautam 2011]
- 0.016 mM for UDP-GlcNAc (mutant C115D, pH 8.0); Escherichia coli [Kim 1996]
- 0.0178 mM for UDP-N-acetyl-D-glucosamine (0.125 mM Tris-HCl, pH 7.5); Pseudomonas aeruginosa [Dube 2010]
- 0.0178 mM for UDP-N-acetyl-D-glucosamine (pH and temperature not specified in the publication); Pseudomonas aeruginosa [Gautam 2011]
- 0.021 mM for UDP-GlcNAc (mutant C115D, pH 6.0); Escherichia coli [Kim 1996]
- 0.022 mM for phosphoenolpyruvate (mutant C115D, pH 6.0); Escherichia coli [Kim 1996]
- 0.024 mM for phosphoenolpyruvate (wild type enzyme, at pH 7.8 and 25°C); Haemophilus influenzae [Han 2011]
- 0.03 mM for phosphoenolpyruvate; Enterobacter cloacae [Gunetileke 1968]
- 0.031 mM for UDP-N-acetyl-D-glucosamine (wild type enzyme, at pH 7.8 and 25°C); Haemophilus influenzae [Han 2011]
- 0.036 mM for UDP-N-acetyl-D-glucosamine (0.125 mM Tris-HCl, pH 7.5); Escherichia coli [Dube 2010]
- 0.037 mM for phosphoenolpyruvate (isoform MurA1); Streptococcus pneumoniae [Du 2000]
- 0.037 mM for phosphoenolpyruvate (mutant C115D, pH 8.0); Escherichia coli [Kim 1996]
- 0.037 mM for phosphoenolpyruvate (pH and temperature not specified in the publication); Streptococcus pneumoniae [Gautam 2011]
- 0.077 mM for phosphoenolpyruvate (pH 7.5, 37°C); Fusobacterium nucleatum subsp. nucleatum [Kumar 2017]
- 0.08 mM for UDP-GlcNAc (wild-type enzyme); Enterobacter cloacae [Krekel 2000]
- 0.08 mM for UDP-N-acetyl-D-glucosamine (pH and temperature not specified in the publication); Enterobacter cloacae [Gautam 2011]
- 0.12 mM for UDP-GlcNAc (isoform MurA2); Streptococcus pneumoniae [Du 2000]
- 0.121 mM for phosphoenolpyruvate (at pH 8.0 and 37°C); Mycobacterium tuberculosis [Xu 2014]
- 0.1239 mM for UDP-N-acetyl-D-glucosamine (50 mM HEPES, 250 mM methylthioguanosine, 0.1 U/ml purine-nucleoside phosphorylase, 100 mM dithiothreitol, pH 7.6); Staphylococcus aureus [Blake 2009]
- 0.1239 mM for UDP-N-acetyl-D-glucosamine (pH and temperature not specified in the publication); Staphylococcus aureus [Gautam 2011]
- 0.15 mM for phosphoenolpyruvate (mutant enzyme C117D, at pH 6.0 and 25°C); Haemophilus influenzae [Han 2011]
- 0.16 mM for UDP-N-acetyl-D-glucosamine (mutant enzyme C117D, at pH 6.0 and 25°C); Haemophilus influenzae [Han 2011]
- 0.1686 mM for UDP-N-acetyl-D-glucosamine (50 mM HEPES, 250 mM methylthioguanosine, 0.1 U/ml purine-nucleoside phosphorylase, 100 mM dithiothreitol, pH 7.6); Staphylococcus aureus [Blake 2009]
- 0.18 mM for UDP-N-acetyl-alpha-D-glucosamine (pH 7.5, 37°C); Fusobacterium nucleatum subsp. nucleatum [Kumar 2017]
- 0.199 mM for phosphoenolpyruvate (at pH 7.5 and 37°C); Mycolicibacterium smegmatis [Xu 2014]
- 0.244 mM for UDP-GlcNAc (isoform MurA1); Streptococcus pneumoniae [Du 2000]
- 0.244 mM for UDP-N-acetyl-D-glucosamine (pH and temperature not specified in the publication); Streptococcus pneumoniae [Gautam 2011]
- 0.46 mM for UDP-GlcNAc; Enterobacter cloacae [Gunetileke 1968]
- 1 mM for phosphoenolpyruvate; Escherichia coli [Marquardt 1992]
- 1.062 mM for UDP-N-acetyl-alpha-D-glucosamine (pH 7.5, 37°C); Acinetobacter baumannii [Sonkar 2017]
- 1.806 mM for phosphoenolpyruvate (pH 7.5, 37°C); Acinetobacter baumannii [Sonkar 2017]
- 2.32 mM for UDP-N-acetyl-alpha-D-glucosamine (at pH 8.0 and 37°C); Mycobacterium tuberculosis [Xu 2014]
- 2.5 mM for UDP-GlcNAc; Escherichia coli [Marquardt 1992]
- 2.743 mM for UDP-N-acetyl-alpha-D-glucosamine (at pH 7.5 and 37°C); Mycolicibacterium smegmatis [Xu 2014]

kcat:
- kcat values of mutant enzymes for the substrates; Enterobacter cloacae [Krekel 2000]
- 0.033 s-1 for UDP-N-acetyl-alpha-D-glucosamine (at pH 7.5 and 37°C); Mycolicibacterium smegmatis [Xu 2014]
- 0.058 s-1 for phosphoenolpyruvate (at pH 7.5 and 37°C); Mycolicibacterium smegmatis [Xu 2014]
- 0.117 s-1 for phosphoenolpyruvate (at pH 8.0 and 37°C); Mycobacterium tuberculosis [Xu 2014]
- 0.147 s-1 for UDP-N-acetyl-alpha-D-glucosamine (at pH 8.0 and 37°C); Mycobacterium tuberculosis [Xu 2014]
- 0.41 s-1 for phosphoenolpyruvate (pH and temperature not specified in the publication); Streptococcus pneumoniae [Gautam 2011]
- 0.41 s-1 for UDP-GlcNAc (isoform MurA1); Streptococcus pneumoniae [Du 2000]
- 0.41 s-1 for UDP-N-acetyl-D-glucosamine (pH and temperature not specified in the publication); Streptococcus pneumoniae [Gautam 2011]
- 0.68 s-1 for phosphoenolpyruvate (mutant enzyme C117D, at pH 6.0 and 25°C); Haemophilus influenzae [Han 2011]
- 0.68 s-1 for UDP-N-acetyl-D-glucosamine (mutant enzyme C117D, at pH 6.0 and 25°C); Haemophilus influenzae [Han 2011]
- 0.76 s-1 for fosfomycin (50 mM HEPES, 250 mM methylthioguanosine, 0.1 U/ml purine-nucleoside phosphorylase, 100 mM dithiothreitol, pH 7.6); Staphylococcus aureus [Blake 2009]
- 0.78 s-1 for UDP-GlcNAc (isoform MurA2); Streptococcus pneumoniae [Du 2000]
- 1.13 s-1 for fosfomycin (50 mM HEPES, 250 mM methylthioguanosine, 0.1 U/ml purine-nucleoside phosphorylase, 100 mM dithiothreitol, pH 7.6); Staphylococcus aureus [Blake 2009]
- 1.13 s-1 for phosphoenolpyruvate (pH and temperature not specified in the publication); Staphylococcus aureus [Gautam 2011]
- 1.13 s-1 for UDP-N-acetyl-D-glucosamine (pH and temperature not specified in the publication); Staphylococcus aureus [Gautam 2011]
- 1.8 s-1 for phosphoenolpyruvate (pH and temperature not specified in the publication); Pseudomonas aeruginosa [Gautam 2011]
- 1.8 s-1 for UDP-N-acetyl-D-glucosamine (pH and temperature not specified in the publication); Pseudomonas aeruginosa [Gautam 2011]
- 1.8 s-1 for UDP-N-acetyl-D-glucosamine (the calculated value for UDP is 40 times higher than that of ADP); Escherichia coli [Dube 2010]
- 2.4 s-1 for UDP-N-acetyl-D-glucosamine (the calculated value for UDP is 40times higher than that of ADP); Pseudomonas aeruginosa [Dube 2010]
- 3 s-1 for phosphoenolpyruvate (pH and temperature not specified in the publication); Enterobacter cloacae [Gautam 2011]
- 3 s-1 for phosphoenolpyruvate (wild-type enzyme); Enterobacter cloacae [Krekel 2000]
- 3 s-1 for UDP-GlcNAc (wild-type enzyme); Enterobacter cloacae [Krekel 2000]
- 3 s-1 for UDP-N-acetyl-D-glucosamine (pH and temperature not specified in the publication); Enterobacter cloacae [Gautam 2011]
- 3.5 s-1 for phosphoenolpyruvate (wild type enzyme, at pH 7.8 and 25°C); Haemophilus influenzae [Han 2011]
- 3.5 s-1 for UDP-N-acetyl-D-glucosamine (wild type enzyme, at pH 7.8 and 25°C); Haemophilus influenzae [Han 2011]
- 3.8 s-1 for phosphoenolpyruvate (pH and temperature not specified in the publication); Escherichia coli [Gautam 2011]
- 3.8 s-1 for UDP-N-acetyl-D-glucosamine (pH and temperature not specified in the publication); Escherichia coli [Gautam 2011]
- 4.75 s-1 for phosphoenolpyruvate (cosubstrate UDP-N-acetyl-D-glucosamine); Escherichia coli [Marquardt 1992]
- 4.75 s-1 for phosphoenolpyruvate (recombinant enzyme); Escherichia coli [Marquardt 1992]
- 4.75 s-1 for UDP-N-acetyl-D-glucosamine (cosubstrate phosphoenolpyruvate); Escherichia coli [Marquardt 1992]
- 4.75 s-1 for UDP-N-acetyl-D-glucosamine (recombinant enzyme); Escherichia coli [Marquardt 1992]
- 8.9 s-1 for UDP-GlcNAc; Escherichia coli [Dai 2002]

kcat/KM:
- 0.0000017 mM-1 s-1 for UDP-N-acetyl-D-glucosamine (pH and temperature not specified in the publication); Streptococcus pneumoniae [Gautam 2011]
- 0.000005 mM-1 s-1 for phosphoenolpyruvate (pH and temperature not specified in the publication); Staphylococcus aureus [Gautam 2011]
- 0.000005 mM-1 s-1 for UDP-N-acetyl-D-glucosamine (50 mM HEPES, 250 mM methylthioguanosine, 0.1 U/ml purine-nucleoside phosphorylase, 100 mM dithiothreitol, pH 7.6); Staphylococcus aureus [Blake 2009]
- 0.000009 mM-1 s-1 for UDP-N-acetyl-D-glucosamine (50 mM HEPES, 250 mM methylthioguanosine, 0.1 U/ml purine-nucleoside phosphorylase, 100 mM dithiothreitol, pH 7.6); Staphylococcus aureus [Blake 2009]
- 0.000009 mM-1 s-1 for UDP-N-acetyl-D-glucosamine (pH and temperature not specified in the publication); Staphylococcus aureus [Gautam 2011]
- 0.000011 mM-1 s-1 for phosphoenolpyruvate (pH and temperature not specified in the publication); Streptococcus pneumoniae [Gautam 2011]
- 0.0000375 mM-1 s-1 for UDP-N-acetyl-D-glucosamine (pH and temperature not specified in the publication); Enterobacter cloacae [Gautam 2011]
- 0.00007 mM-1 s-1 for phosphoenolpyruvate (50 mM HEPES, 250 mM methylthioguanosine, 0.1 U/ml purine-nucleoside phosphorylase, 100 mM dithiothreitol, pH 7.6); Staphylococcus aureus [Blake 2009]
- 0.0001 mM-1 s-1 for phosphoenolpyruvate (50 mM HEPES, 250 mM methylthioguanosine, 0.1 U/ml purine-nucleoside phosphorylase, 100 mM dithiothreitol, pH 7.6); Staphylococcus aureus [Blake 2009]
- 0.000101 mM-1 s-1 for UDP-N-acetyl-D-glucosamine (pH and temperature not specified in the publication); Pseudomonas aeruginosa [Gautam 2011]
- 0.00025 mM-1 s-1 for UDP-N-acetyl-D-glucosamine (pH and temperature not specified in the publication); Escherichia coli [Gautam 2011]
- 0.00036 mM-1 s-1 for phosphoenolpyruvate (pH and temperature not specified in the publication); Enterobacter cloacae [Gautam 2011]
- 0.004 mM-1 s-1 for phosphoenolpyruvate (pH and temperature not specified in the publication); Pseudomonas aeruginosa [Gautam 2011]
- 0.01 mM-1 s-1 for phosphoenolpyruvate (pH and temperature not specified in the publication); Escherichia coli [Gautam 2011]
- 0.0119 mM-1 s-1 for UDP-N-acetyl-alpha-D-glucosamine (at pH 7.5 and 37°C); Mycolicibacterium smegmatis [Xu 2014]
- 0.0636 mM-1 s-1 for UDP-N-acetyl-alpha-D-glucosamine (at pH 8.0 and 37°C); Mycobacterium tuberculosis [Xu 2014]
- 0.2929 mM-1 s-1 for phosphoenolpyruvate (at pH 7.5 and 37°C); Mycolicibacterium smegmatis [Xu 2014]
- 0.9636 mM-1 s-1 for phosphoenolpyruvate (at pH 8.0 and 37°C); Mycobacterium tuberculosis [Xu 2014]
- 520000 mM-1 s-1 (MurA-catalyzed breakdown of its tetrahedral intermediate at pH 7.5, second-order rate constant); Escherichia coli [Jackson 2009]
- 570000 mM-1 s-1 (MurA-catalyzed breakdown of its tetrahedral intermediate at pH 10.0); Escherichia coli [Jackson 2009]
- 6000000 mM-1 s-1 (MurA-catalyzed breakdown of its tetrahedral intermediate at pH 5.0); Escherichia coli [Jackson 2009]

References:
[Gunetileke 1968] Gunetileke, K.G.; Anwar, R.A. Biosynthesis of uridine diphospho-N-acetylmuramic acid. II. Purification and properties of pyruvate-uridine diphospho-N-acetylglucosamine transferase and characterization of uridine diphospho-N-acetylenopyruvylglucosamine (1968), J. Biol. Chem., 243, 5770-5778.
[Zemell 1975a] Zemell, R.I.; Anwar, R.A. Pyruvate-uridine diphospho-N-acetylglucosamine transferase. Purification to homogeneity and feedback inhibition (1975), J. Biol. Chem., 250, 3185-3192.
[Marquardt 1992] Marquardt, J.L.; Siegele, D.A.; Kolter, R.; Walsh, C.T. Cloning and sequencing of Escherichia coli murZ and purification of its product, a UDP-N-acetylglucosamine enolpyruvyl transferase (1992), J. Bacteriol., 174, 5748-5752.
[Anwar 1980] Anwar, R.A.; Vlaovic, M. Effect of phosphoenolpyruvate analogs on the activity of enoylpyruvate transferase and the effect of UDP-N-acetylglucosamine on the reactivity of the active site SH group (1980), Biochim. Biophys. Acta, 616, 389-394.
[Kim 1996] Kim, D.H.; Lees, W.J.; Kempsell, K.E.; Lane, W.S.; Duncan, K.; Walsh, C.T. Characterization of a Cys115 to Asp substitution in the Escherichia coli cell wall biosynthetic enzyme UDP-GlcNAc enolpyruvyl transferase (MurA) that confers resistance to inactivation by the antibiotic fosfomycin (1996), Biochemistry, 35, 4923-4928.
[Du 2000] Du, W.; Brown, J.R.; Sylvester, D.R.; Huang, J.; Chalker, A.F.; So, C.Y.; Holmes, D.J.; Payne, D.J.; Wallis, N.G. Two active forms of UDP-N-acetylglucosamine enolpyruvyl transferase in gram-positive bacteria (2000), J. Bacteriol., 182, 4146-4152.
[Krekel 2000] Krekel, F.; Samland, A.K.; Macheroux, P.; Amrhein, N.; Evans, J.N.S. Determination of the pKa value of C115 in MurA (UDP-N-acetylglucosamine enolpyruvyltransferase) from Enterobacter cloacae (2000), Biochemistry, 39, 12671-12677.
[Dai 2002] Dai, H.J.; Parker, C.N.; Bao, J.J. Characterization and inhibition study of MurA enzyme by capillary electrophoresis (2002), J. Chromatogr. B, 766, 123-132.
[Eschenburg 2005a] Eschenburg, S.; Priestman, M.A.; Abdul-Latif, F.A.; Delachaume, C.; Fassy, F.; Schonbrunn, E. A novel inhibitor that suspends the induced fit mechanism of UDP-N-acetylglucosamine enolpyruvyl transferase (MurA) (2005), J. Biol. Chem., 280, 14070-14075.
[Kedar 2008] Kedar, G.C.; Brown-Driver, V.; Reyes, D.R.; Hilgers, M.T.; Stidham, M.A.; Shaw, K.J.; Finn, J.; Haselbeck, R.J. Comparison of the essential cellular functions of the two murA genes of Bacillus anthracis (2008), Antimicrob. Agents Chemother., 52, 2009-2013.
[Dunsmore 2008] Dunsmore, C.J.; Miller, K.; Blake, K.L.; Patching, S.G.; Henderson, P.J.; Garnett, J.A.; Stubbings, W.J.; Phillips, S.E.; Palestrant, D.J.; Angeles, J.D.; Leeds, J.A.; Chopra, I.; Fishwick, C.W. 2-Aminotetralones: novel inhibitors of MurA and MurZ (2008), Bioorg. Med. Chem. Lett., 18, 1730-1734.
[Jackson 2009] Jackson, S.G.; Zhang, F.; Chindemi, P.; Junop, M.S.; Berti, P.J. Evidence of kinetic control of ligand binding and staged product release in MurA (enolpyruvyl UDP-GlcNAc synthase)-catalyzed reactions (2009), Biochemistry, 48, 11715-11723.
[Jin 2009] Jin, B.S.; Han, S.G.; Lee, W.K.; Ryoo, S.W.; Lee, S.J.; Suh, S.W.; Yu, Y.G. Inhibitory mechanism of novel inhibitors of UDP-N-acetylglucosamine enolpyruvyl transferase from Haemophilus influenzae (2009), J. Microbiol. Biotechnol., 19, 1582-1589.
[Blake 2009] Blake, K.L.; ONeill, A.J.; Mengin-Lecreulx, D.; Henderson, P.J.; Bostock, J.M.; Dunsmore, C.J.; Simmons, K.J.; Fishwick, C.W.; Leeds, J.A.; Chopra, I. The nature of Staphylococcus aureus MurA and MurZ and approaches for detection of peptidoglycan biosynthesis inhibitors (2009), Mol. Microbiol., 72, 335-343.
[Dube 2010] Dube, S.; Nanda, K.; Rani, R.; Kaur, N.; Nagpal, J.; Upadhyay, D.; Cliffe, I.; Saini, K.; Purnapatre, K. UDP-N-acetylglucosamine enolpyruvyl transferase from Pseudomonas aeruginosa (2010), World J. Microbiol. Biotechnol., 26, 1623-1629.
[Gautam 2011] Gautam, A.; Rishi, P.; Tewari, R. UDP-N-acetylglucosamine enolpyruvyl transferase as a potential target for antibacterial chemotherapy: recent developments (2011), Appl. Microbiol. Biotechnol., 92, 211-225.
[Han 2011] Han, S.; Jin, B.; Lee, W.; Yu, Y. Kinetic properties of wild-type and C117D mutant UDP-N-acetylglucosamine enolpyruvyl transferase (MurA) from Haemophilus influenzae (2011), Bull. Korean Chem. Soc., 32, 2549-2552.
[Miller 2010] Miller, K.; Dunsmore, C.J.; Leeds, J.A.; Patching, S.G.; Sachdeva, M.; Blake, K.L.; Stubbings, W.J.; Simmons, K.J.; Henderson, P.J.; De Los Angeles, J.; Fishwick, C.W.; Chopra, I. Benzothioxalone derivatives as novel inhibitors of UDP-N-acetylglucosamine enolpyruvyl transferases (MurA and MurZ) (2010), J. Antimicrob. Chemother., 65, 2566-2573.
[Hrast 2014] Hrast, M.; Sosic, I.; Sink, R.; Gobec, S. Inhibitors of the peptidoglycan biosynthesis enzymes MurA-F (2014), Bioorg. Chem., 55, 2-15.
[Han 2013] Han, S.G.; Lee, W.K.; Jin, B.S.; Lee, K.I.; Lee, H.H.; Yu, Y.G. Identification of novel irreversible inhibitors of UDP-N-acetylglucosamine enolpyruvyl transferase (MurA) from Haemophilus influenzae (2013), J. Microbiol. Biotechnol., 23, 329-334.
[Xu 2014] Xu, L.; Wu, D.; Liu, L.; Zheng, Q.; Song, Y.; Ye, L.; Sha, S.; Kang, J.; Xin, Y.; Ma, Y. Characterization of mycobacterial UDP-N-acetylglucosamine enolpyruvyle transferase (MurA) (2014), Res. Microbiol., 165, 91-101.
[Lima 2017] Lima, A.H.; Dos Santos, A.M.; Alves, C.N.; Lameira, J. Computed insight into a peptide inhibitor preventing the induced fit mechanism of MurA enzyme from Pseudomonas aeruginosa (2017), Chem. Biol. Drug Des., 89, 599-607 .
[Alhaji Isa 2018] Alhaji Isa, M.; Majumdar, R.; Haider, S.; Kandasamy, S. Molecular modelling and dynamic simulation of UDP-N-acetylglucosamine 1-carboxyvinyltransferase (MurA) from Mycobacterium tuberculosis using in silico approach (2018), Inform. Med. Unlocked, 12, 56-66 .
[Sonkar 2017] Sonkar, A.; Shukla, H.; Shukla, R.; Kalita, J.; Pandey, T.; Tripathi, T. UDP-N-Acetylglucosamine enolpyruvyl transferase (MurA) of Acinetobacter baumannii (AbMurA) Structural and functional properties (2017), Int. J. Biol. Macromol., 97, 106-114 .
[Kumar 2017] Kumar, A.; Saranathan, R.; Prashanth, K.; Tiwary, B.K.; Krishna, R. Inhibition of the MurA enzyme in Fusobacterium nucleatum by potential inhibitors identified through computational and in vitro approaches (2017), Mol. Biosyst., 13, 939-954 .